# GlcR regulon

Organism: Oceanobacillus iheyensis HTE831
Source: RegPrecise 3
Regulator type: Transcription factor
Size: 2 genes in 1 operons
Method: comparative genomics reconstruction; positions are relative to the first gene's start codon

Regulated operons:
Operon glcR-ywpJ
  Site: ACTTATT-(3)-ACTTATT at -72 (score 8.3)
  glcR (OB2808): Transcriptional regulator, DeoR family
  ywpJ (OB2809): Hydrolase (HAD superfamily)

Regulator family: DeoR
Regulator locus tag: OB2808
Regulog: GlcR - Bacillales
